Vitamin A
Papio, Comparative Toxicogenomics Database, MeSH D014801

Vitamin A results in decreased expression of mRNA:
- FLT1, TIE1, VEGFA (PMID 17426644)

Vitamin A results in increased expression of mRNA:
- ELN (PMID 17426644)
